CDD1 (SGD:S000004235)
Organism: Saccharomyces cerevisiae S288C
Type: Gene Ontology causal activity model

Annotated activities:
- CDD1 has cytidine deaminase activity [direct assay: PMID 10501935]
- CDD1 acts in deoxycytidine catabolic process [direct assay: PMID 10501935]
- CDD1 acts in pyrimidine-containing compound salvage [direct assay: PMID 10501935]
- CDD1 acts in cytidine catabolic process [direct assay: PMID 10501935]
- CDD1 has zinc ion binding [automatically integrated combinatorial: PMID 30358795]
Other statements:
- CDD1 (located in cytoplasm) [high throughput direct assay: PMID 14562095]
- CDD1 (located in nucleus) [direct assay: PMID 11292850]